L-threonine biosynthesis in Sinorhizobium medicae (strain WSM419) (Ensifer medicae)

Class: Amino-acid biosynthesis

Sub-pathway: L-threonine from L-aspartate
Step 4 of 5: Homoserine kinase, gene thrB (Smed_0528), UniProt A6U6V4, EC 2.7.1.39
  L-homoserine + ATP = O-phospho-L-homoserine + ADP + H(+) [RHEA:13985]
  Evidence for the pathway: by sequence model
